A biosynthetic gene cluster
Organism: Lactobacillus johnsonii (NCBI taxon 33959)
Biosynthetic class: saccharide
Locus: EF138834.1
Annotation: completeness unknown, quality questionable.

Genes, in cluster order
- ATCC11506LJ0002 (ABM21396.1): hypothetical protein
- ATCC11506LJ0003 (ABM21397.1): hypothetical protein
- ATCC11506LJ0004 (ABM21398.1): eps transcriptional regulator
- ATCC11506LJ0007 (ABM21399.1): polymerization and chain length determination protein. predicted role: biosynthetic, additional
- ATCC11506LJ0010 (ABM21400.1): phospho-glycosyltransferase. predicted role: biosynthetic, additional; domains Bac_transf
- ATCC11506LJ0011 (ABM21401.1): glycosyltransferase
- ATCC11506LJ0012 (ABM21402.1): glycosyltransferase. predicted role: biosynthetic, additional; domains Glyco_tran_28_C
- ATCC11506LJ0013 (ABM21403.1): glycosyltransferase
- ATCC11506LJ0014 (ABM21404.1): glycosyltransferase
- ATCC11506LJ0015 (ABM21405.1): glycosyltransferase. predicted role: biosynthetic, additional; domains Glycos_transf_2
- ATCC11506LJ0016 (ABM21406.1): glycosyltransferase. predicted role: biosynthetic, additional; domains Glycos_transf_1
- ATCC11506LJ0017 (ABM21407.1): glycosyltransferase. predicted role: biosynthetic, additional; domains Glycos_transf_2
- ATCC11506LJ0018 (ABM21408.1): UDP-galactopyranose mutase
- ATCC11506LJ0019 (ABM21409.1): glycosyltransferase. predicted role: biosynthetic, additional; domains Glycos_transf_2
- ATCC11506LJ0020 (ABM21410.1): polymerization and export protein
- ATCC11506LJ0021 (ABM21411.1): sugar biosynthesis protein. predicted role: biosynthetic, additional
- ATCC11506LJ0022 (ABM21412.1): polymerization and export protein. predicted role: biosynthetic, additional; domains Polysacc_synt
- ATCC11506LJ0023 (ABM21413.1): glycosyltransferase
- ATCC11506LJ0025 (ABM21414.1): membrane protein
- ATCC11506LJ0026 (ABM21415.1): hypothetical protein
- ATCC11506LJ0027 (ABM21416.1): hypothetical protein
- ATCC11506LJ0028 (ABM21417.1): hypothetical protein
- ATCC11506LJ0029 (ABM21418.1): transcriptional regulator. predicted role: regulatory
- ATCC11506LJ0030 (ABM21419.1): sugar biosynthesis protein. predicted role: biosynthetic, additional; domain order NAD_binding_4
- ATCC11506LJ0031 (ABM21420.1): sugar biosynthesis protein. predicted role: biosynthetic, additional; domains NTP_transf_3
- ATCC11506LJ0032 (ABM21421.1): sugar biosynthesis protein. predicted role: biosynthetic, additional; domains dTDP_sugar_isom
- ATCC11506LJ0033 (ABM21422.1): sugar biosynthesis protein. predicted role: biosynthetic, additional; domain order NAD_binding_4
- ATCC11506LJ0034 (ABM21423.1): hypothetical protein
- ATCC11506LJ0035 (ABM21424.1): transcriptional regulator

References: PMID 17142402

This cluster makes exopolysaccharide (MIBiG BGC0000766).

Compounds
- exopolysaccharide